daidzein conjugates interconversion (MetaCyc pathway; reactions matched in BKMS-react)

- glycosylceramidase (EC 3.2.1.62) [Homo sapiens LCT]; Pyrococcus furiosus beta-glycosidase (EC 3.2.1.B28); lactase (EC 3.2.1.108) [Homo sapiens LCT]; beta-apiosyl-beta-glucosidase (EC 3.2.1.161); beta-glucosidase (EC 3.2.1.21) [Homo sapiens GBA3; Escherichia coli K-12 bglX; Arabidopsis thaliana BGLU1, BGLU2, BGLU3, BGLU4, BGLU5, BGLU6, BGLU7, BGLU8, BGLU9, BGLU10, BGLU11, BGLU12]: daidzein 7-O-beta-D-glucopyranoside + H2O = daidzein + beta-D-glucose
   note: The isoflavone-7-O-glucoside hydrolysis catalyses the last step in the interconversion of isoflavone conjugates. The release of the aglycons daidzein and genistein, respectively, facilitates the recurrence of those compounds in the biosynthetic route towards phytoalexins as immediate defense response or as substrates that may re-enter the cycle to replenish the isoflavone conjugate pool.; natural substrates
   ids: MetaCyc RXN-3591; SABIO-RK 12349,12363; BRENDA BS140029,BS373013
- isoflavone-7-O-beta-glucoside 6''-O-malonyltransferase (EC 2.3.1.115): malonyl-CoA + daidzein 7-O-glucoside = CoA + daidzein 7-O-glucoside 6''-O-malonylester
   note: The malonylation of isoflavone glucosides has been suggested to be prerequisite for efficient passage of those compounds through the tonoplast. Malonylation renders the isoflavone glucosides more water soluble, consequently more suitable for vacuole storage. The malonylation step has been discussed as final step of the isoflavone conjugates biosynthesis |CITS: [6639051]|.  However, the isoflavone-7-O-glucoside 6"-malonate malonyltransferase activity had been found strongly inhibited by distinct isoflavone-specific malonylesterase and glucohydrolase activities in crude extracts of Cicer arietinum which rather points to the existence of an isoflavone conjugate cycle with a subcellular compartmentation of the enzyme |CITS: [6497385]| .; natural substrates
   ids: KEGG R07721; MetaCyc RXN-3585; BRENDA BS320328
- isoflavone 7-O-glucosyltransferase (EC 2.4.1.170) [Homo sapiens UGT3A1, UGT3A2; Mus musculus Ugt3a1, Ugt3a2]; flavone 7-O-beta-glucosyltransferase (EC 2.4.1.81): UDP-glucose + daidzein = UDP + daidzein 7-O-beta-D-glucoside
   note: Plant glucosyltransferases are recognized to possess a pronounced capability to glucosylate a broad range of various compounds, ranging from phenols, aromatic acids, coumarins, cyanogenic glucosides, glucosinolates  to flavonoids, anthocyanins and monolignols. The glucosylation of selected isoflavones is the first committed reaction towards the interconversion cycle of isoflavone conjugates. The remarkable high specificity of the purified glucosyltransferase for such isoflavones underlines the involvement of those conjugates in the flexible production of defense compounds in legumes.; natural substrates
   ids: KEGG R07720; MetaCyc RXN-3584; BRENDA BS322258
- no enzyme assigned: malonyldaidzin + H2O = H+ + malonate + daidzin
   note: The isoflavone-7-O-glucoside-6''-malonate malonylesterase is considered to catalyze the first step in the retrieval of isoflavone aglycons from the conjugate cycle. However, the liberation of malonic acid has not been reported in Spinacia oleracea and Phaseolus vulgaris indicating that the malonylation of 7-O-glucosides may not be mandatory for all plants |CITS: [4643301]|. Nevertheless, the high specificity of the enzyme for isoflavone malonylglucoside (e.g. biochanin A-7-O-glucoside-6"-O-malonate) adds to the body of evidence for an existing interconversion isoflavone conjugate cycle.; natural substrates
   ids: MetaCyc RXN-3588
Gene names in square brackets are Swiss-Prot proteins with that EC number.